MNXR106474: (2S)-2-hydroxy-2-methylbutanedioate pyruvate-lyase (acetate-forming)

Reaction: (3S)-citramalate = pyruvate + acetate
Mass and charge balanced.
Compounds:
- (3S)-citramalate (MNXM1364398; chebi:30936), C5H6O5, charge -2, SMILES C[C@](O)(CC(=O)[O-])C(=O)[O-]
- pyruvate (MNXM23; chebi:15361), C3H3O3, charge -1, SMILES CC(=O)C(=O)[O-]
- acetate (MNXM26; chebi:30089), C2H3O2, charge -1, SMILES CC(=O)[O-]
EC numbers: 4.1.3.22 (citramalate lyase)

The same reaction in each source database:
- KEGG R00325 ((2S)-2-hydroxy-2-methylbutanedioate pyruvate-lyase (acetate-forming); (3S)-citramalate pyruvate-lyase): (S)-2-Methylmalate <=> Acetate + Pyruvate
- MetaCyc CITRAMALATE-LYASE-RXN: (S)-citramalate <=> pyruvate + acetate
- Rhea 15545: (3S)-citramalate = acetate + pyruvate
- ModelSEED rxn00234 ((2S)-2-hydroxy-2-methylbutanedioate pyruvate-lyase (acetate-forming); (+)-citramalate pyruvate-lyase; (2S)-2-hydroxy-2-methylbutanedioate pyruvate-lyase; (3S)-citramalate pyruvate-lyase; (S)-citramalate lyase; R00325; citramalate lyase; citramalate pyruvate lyase; citramalate pyruvate-lyase; citramalate synthase; citramalate synthetase; citramalic synthase; citramalic-condensing enzyme): S-Citramalate = Pyruvate + Acetate
- VMH CITMALL: (S)-Citramalate => Pyruvate + Acetate
